Some of the proposed signaling pathways activated by NK-R
Biological and Pharmacological Aspects of the NK1-Receptor. Susana Garcia-Recio, et al. Biomed Res Int. 2015;2015:495704. PMC4573218, F3

Some of the proposed signaling pathways activated by NK-R. (1) Gαs activation of AC catalyzes ATP to cyclic AMP (cAMP), which in turn binds to the regulatory subunits of the cAMP-dependent PKA. Usually PKA phosphorylates the CREB transcription factor. CREB binds to the cAMP response element (CRE) of a target gene and negatively affects the activation of NF-кB []. (2) Inhibition of the AC is performed by Pertussis toxin sensitive Gi protein []. Furthermore, Gi and βγ subunits enhance Erk1/2 activation after EGFR-mediated transactivation by Src protein []. (3) The SP binding to its receptor triggers a GTP-for-GDP exchange on Gα subunits, thus dissociating Gαq from Gβγ and subsequently activating downstream effectors such as PLC. This enzyme catalyzes the conversion of PIP2 in the second messenger IP3 and DAG, stimulating calcium mobilization and PKC activation, respectively []. Via nonreceptor protein kinases such as Src or Pyk2, PKC may activate the MAPK pathway but may also activate the Raf protein directly []. Another parallel mechanism that regulates MAPK may be developed during NK-1R internalization and its protein recruitment by β-arrestins [, ]. Although the mechanism is unknown, the Erk1/2 protein is also involved in NF-кB activation []. This Gαq subunit also mediates IL-6 production by activation of p38 MAPK []. (4) The Gα12/13 subunit is responsible for the activation of Rho/Rock which directly regulates the phosphorylation of the myosin light chain (MLC) []. Phosphorylation of this protein is associated with cytoskeletal reorganization and cell migration. The βγ dimer activates proteins such as Src, PI3K, and PLC []. This figure was made using Servier Medical Art collection (http://creativecommons.org/licenses/by/3.0).

Candidate Homo sapiens genes, from OCR of the figure and alias matching: SRC, RHO, SHE
